iCstrKCNa01FB23 (BioModels MODEL2304270005): C5-Branched dibasic acid metabolism
Organism: Corynebacterium striatum
2 reactions and 4 genes.

reaction | equation | compartment | EC | gene rule | PMID
ACLS: Acetolactate synthase | H+ + 2 Pyruvate -> (S)-2-Acetolactate + CO2 | cytosol | 2.2.1.6 | WP_049160175 or WP_086891865 or (WP_049160175 and WP_086891507) | -
ACLDC: Acetolactate decarboxylase | (S)-2-Acetolactate + H+ -> CO2 + R Acetoin | cytosol | 4.1.1.5 | WP_086891931 | -

Genes: WP_086891931, WP_049160175, WP_086891865, WP_086891507